Organism: Homo sapiens
Category: Metabolic

Proteins
Cytochrome P450 3A4 (CYP3A4, P08684)

Compounds and other labels in the diagram
Liver

Description
Metabolites of Netarsudil are predicted with biotransformer.

References
PMID 35536252

Pathway: Netarsudil Predicted Metabolism Pathway new (PW176102)